ITGB3BP (integrin beta 3 binding protein (beta3-endonexin))
Signalling relations curated in SPIKE. Organism: Homo sapiens.

Interacts with: CRELD1 (Y2H) [PMID 16169070, 17145710]; ITGB5 (IP) [PMID 16189514]; OFD1 (Y2H) [PMID 16169070, 17145710]; ACAP3 (Y2H) [PMID 16169070, 17145710]; ACTB (Y2H) [PMID 17145710]; POLA2 (Y2H) [PMID 17145710]; ACTG1 (Y2H) [PMID 16169070]; RXRA (IP) [PMID 16189514]; UPF3B (Y2H) [PMID 16169070, 17145710]; RPL6 (Y2H) [PMID 16169070, 17145710]; CEP126 (Y2H) [PMID 17145710]; RELA (IP) [PMID 16189514]; GIT1 (Y2H) [PMID 17145710]; PSME1 (Y2H) [PMID 16169070, 17145710]; HIP1 (Y2H) [PMID 17145710]; DDX24 (IP) [PMID 16169070]; AKT1S1 (Y2H) [PMID 16169070, 17145710]; RECQL5 (IP) [PMID 16169070]; RIF1 (Y2H) [PMID 17145710]; FUNDC2 (Y2H) [PMID 16169070, 17145710]; MRPS31 (Y2H) [PMID 16169070, 17145710]; PDHA1 (Y2H) [PMID 16169070, 17145710]; ALDH2 (Y2H) [PMID 16169070, 17145710]; HPF1 (Y2H) [PMID 17145710]; USP33 (Y2H) [PMID 16169070, 17145710]
Interacts with: ABCF1 (Y2H) [PMID 16169070, 17145710]; ENOX1 (Y2H) [PMID 16169070]; ARFIP2 (IP) [PMID 16189514]; WFS1 (Y2H) [PMID 17145710]; CERT1 (IP) [PMID 16189514]